EPCAM: pathway-derived functional interactions
Reactome functional interaction network. Organism: Homo sapiens.

- EPCAM is acted on by [expression control] JUND, TCF12, TP53.